RHEA:19093: siroheme decarboxylase

Enzyme classification: EC 4.1.1.111, siroheme decarboxylase
Equation: siroheme + 2 H(+) = 12,18-didecarboxysiroheme + 2 CO2
Participants:
- siroheme [siroheme(8−)]: CHEBI:60052; formula C42H36FeN4O16, charge -8; SMILES C[C@@]1(CC(=O)[O-])C2=CC3=[N+]4C(=Cc5c(CCC(=O)[O-])c(CC(=O)[O-])c6n5[Fe-2]45N2C(=CC2=[N+]5C(=C6)[C@@H](CCC(=O)[O-])[C@]2(C)CC(=O)[O-])[C@H]1CCC(=O)[O-])C(CCC(=O)[O-])=C3CC(=O)[O-]
- 2 x H(+) [hydron]: CHEBI:15378; formula H, charge 1; SMILES [H+]
- 12,18-didecarboxysiroheme [12,18-didecarboxysiroheme(6−)]: CHEBI:140497; formula C40H38FeN4O12, charge -6; SMILES CC1=C(CCC(=O)[O-])C2=Cc3c(CCC(=O)[O-])c(C)c4n3[Fe-2]35N6C(=CC1=[N+]23)[C@@H](CCC(=O)[O-])[C@](C)(CC(=O)[O-])C6=CC1=[N+]5C(=C4)[C@@](C)(CC(=O)[O-])[C@@H]1CCC(=O)[O-]
- 2 x CO2 [carbon dioxide]: CHEBI:16526; formula CO2, charge 0; SMILES O=C=O
Reaction SMILES (left to right): C[C@@]1(CC(=O)[O-])C2=[N+]3/C(=C\C4=C(CC(=O)[O-])C(CCC(=O)[O-])=C5C=C6C(CCC(=O)[O-])=C(CC(=O)[O-])C7=[N+]6[Fe-2]3(N54)N3/C(=C\2)[C@@H](CCC(=O)[O-])[C@](C)(CC(=O)[O-])/C3=C/7)[C@H]1CCC(=O)[O-].[H+].[H+]>>CC1=C(CCC(=O)[O-])C2=CC3=C(CCC(=O)[O-])C(C)=C4/C=C5\[N+]6=C(/C=C7\N8/C(=C\C1=[N+]2[Fe-2]86N34)[C@@H](CCC(=O)[O-])[C@]7(C)CC(=O)[O-])[C@@H](CCC(=O)[O-])[C@]5(C)CC(=O)[O-].O=C=O.O=C=O
Status: approved, chemically balanced.
Cross-references: MetaCyc RXN-15805; KEGG R12000

Enzymes curated in Swiss-Prot (21 proteins, 9 organisms):
- Desulfovibrio desulfuricans (strain ATCC 27774 / DSM 6949 / MB): Ddes_0286, Siroheme decarboxylase alpha subunit (B8J364; experimental; PMID:24865947); Ddes_2018, Siroheme decarboxylase beta subunit (B8J3A4; experimental; PMID:24865947)
- Hydrogenobacter thermophilus (strain DSM 6534 / IAM 12695 / TK-6): nirDL, Siroheme decarboxylase (D3DFS4; experimental; PMID:25083922)
- Methanosarcina barkeri (strain Fusaro / DSM 804): ahbB, Siroheme decarboxylase beta subunit (Q46CH5; experimental; PMID:24669201, PMID:24865947); ahbA, Siroheme decarboxylase alpha subunit (Q46CH6; experimental; PMID:24669201, PMID:24865947)
- Nitratidesulfovibrio vulgaris (strain ATCC 29579 / DSM 644 / CCUG 34227 / NCIMB 8303 / VKM B-1760 / Hildenborough) (Desulfovibrio vulgaris): ahbB, Siroheme decarboxylase beta subunit (Q725I2; experimental; PMID:21969545, PMID:24865947); ahbA, Siroheme decarboxylase alpha subunit (Q72DS5; experimental; PMID:21969545, PMID:24865947)
- Oleidesulfovibrio alaskensis (strain ATCC BAA-1058 / DSM 17464 / G20) (Desulfovibrio alaskensis): ahbB, Siroheme decarboxylase beta subunit (Q30WH3; experimental; PMID:21969545); ahbA, Siroheme decarboxylase alpha subunit (Q30Y72; experimental; PMID:21969545)
- Paracoccus pantotrophus (Thiosphaera pantotropha): nirG, Siroheme decarboxylase NirG subunit (I6TCK3; experimental; PMID:21969545); nirH, Siroheme decarboxylase NirH subunit (I6UF18; experimental; PMID:21969545); nirDL, Siroheme decarboxylase NirDL subunit (I6UH61; experimental; PMID:21969545)
- Paracoccus denitrificans (strain Pd 1222): nirDL, Siroheme decarboxylase NirDL subunit (Q51703; by similarity)
- Pseudomonas aeruginosa (strain ATCC 15692 / DSM 22644 / CIP 104116 / JCM 14847 / LMG 12228 / 1C / PRS 101 / PAO1): nirD, Siroheme decarboxylase NirD subunit (P95412; by similarity); nirL, Siroheme decarboxylase NirL subunit (P95413; by similarity); nirG, Siroheme decarboxylase NirG subunit (P95414; by similarity); nirH, Siroheme decarboxylase NirH subunit (P95415; by similarity)
- Stutzerimonas stutzeri (Pseudomonas stutzeri): nirD, Siroheme decarboxylase NirD subunit (Q52522; by similarity); nirL, Siroheme decarboxylase NirL subunit (Q52523; by similarity); nirG, Siroheme decarboxylase NirG subunit (Q52524; by similarity); nirH, Siroheme decarboxylase NirH subunit (Q52525; by similarity)

Literature: PMID:24669201, PMID:24865947, PMID:21969545
